MNXR165873: glycyrrhizinate beta-glucuronidase

Reaction: glycyrrhetinate + 2-(beta-D-glucuronosyl)-D-glucuronate = glycyrrhizin + H2O
Mass and charge balanced.
Compounds:
- glycyrrhetinate (MNXM1365666; chebi:17573), C30H45O4, charge -1, SMILES CC1(C)[C@@H](O)CC[C@]2(C)[C@H]3C(=O)C=C4[C@@H]5C[C@@](C)(C(=O)[O-])CC[C@]5(C)CC[C@@]4(C)[C@]3(C)CC[C@@H]12
- 2-(beta-D-glucuronosyl)-D-glucuronate (MNXM730912; chebi:58230), C12H16O13, charge -2, SMILES O=C([O-])[C@H]1O[C@@H](O[C@@H]2[C@@H](O)[C@H](O)[C@@H](C(=O)[O-])O[C@H]2O)[C@H](O)[C@@H](O)[C@@H]1O
- glycyrrhizin (MNXM4605; chebi:29807), C42H59O16, charge -3, SMILES CC1(C)[C@@H](O[C@H]2O[C@H](C(=O)[O-])[C@@H](O)[C@H](O)[C@H]2O[C@@H]2O[C@H](C(=O)[O-])[C@@H](O)[C@H](O)[C@H]2O)CC[C@]2(C)[C@H]3C(=O)C=C4[C@@H]5C[C@@](C)(C(=O)[O-])CC[C@]5(C)CC[C@@]4(C)[C@]3(C)CC[C@@H]12
- H2O (WATER; mnx:WATER), H2O, charge 0, SMILES [H]O[H]
EC numbers: 3.2.1.128 (glycyrrhizinate beta-glucuronidase)

The same reaction in each source database:
- Rhea 17369: glycyrrhizin + H2O = 2-(beta-D-glucuronosyl)-D-glucuronate + glycyrrhetinate
